sulforaphane (part 2 of 3)
Mus musculus, Comparative Toxicogenomics Database, MeSH C016766

- sulforaphane inhibits the reaction [IFNG protein results in increased abundance of Nitrites] (PMID 23942037)
- sulforaphane inhibits the reaction [[IL1B protein co-treated with IFNG protein] affects the localization of NFKB1 protein] (PMID 19071154)
- sulforaphane inhibits the reaction [[IL1B protein co-treated with IFNG protein] affects the localization of RELA protein] (PMID 19071154)
- sulforaphane inhibits the reaction [[IL1B protein co-treated with IFNG protein] results in increased abundance of Dinoprostone] (PMID 19071154)
- sulforaphane inhibits the reaction [[IL1B protein co-treated with IFNG protein] results in increased abundance of Hydrogen Peroxide] (PMID 19071154)
- sulforaphane inhibits the reaction [[IL1B protein co-treated with IFNG protein] results in increased abundance of Nitrites] (PMID 19071154)
- sulforaphane inhibits the reaction [[IL1B protein co-treated with IFNG protein] results in increased expression of NOS2 mRNA] (PMID 19071154)
- sulforaphane inhibits the reaction [[IL1B protein co-treated with IFNG protein] results in increased expression of NOS2 protein] (PMID 19071154)
- sulforaphane inhibits the reaction [[IL1B protein co-treated with IFNG protein] results in increased expression of PTGS2 mRNA] (PMID 19071154)
- sulforaphane inhibits the reaction [[IL1B protein co-treated with IFNG protein] results in increased expression of PTGS2 protein] (PMID 19071154)
- sulforaphane inhibits the reaction [[IL1B protein co-treated with IFNG protein] results in increased phosphorylation of NFKBIA protein] (PMID 19071154)
- sulforaphane inhibits the reaction [[Lipopolysaccharides co-treated with IFNG protein] results in increased expression of IL1B protein] (PMID 36988325)
- sulforaphane inhibits the reaction [[Lipopolysaccharides co-treated with IFNG protein] results in increased expression of IL6 protein] (PMID 36988325)
- sulforaphane inhibits the reaction [[Lipopolysaccharides co-treated with IFNG protein] results in increased expression of ITGAM protein] (PMID 36988325)
- sulforaphane inhibits the reaction [[Lipopolysaccharides co-treated with IFNG protein] results in increased expression of NLRP3 protein] (PMID 36988325)
- sulforaphane inhibits the reaction [[Lipopolysaccharides co-treated with IFNG protein] results in increased expression of PYCARD protein] (PMID 36988325)
- sulforaphane inhibits the reaction [[Lipopolysaccharides co-treated with IFNG protein] results in increased expression of TNF protein] (PMID 36988325)
- tin protoporphyrin IX inhibits the reaction [sulforaphane inhibits the reaction [IFNG protein results in increased abundance of Nitrites]] (PMID 23942037)
- [sulforaphane affects the susceptibility to Oxygen] which affects the expression of IGFBP4 mRNA (PMID 30529165)
- sulforaphane inhibits the reaction [Dinitrochlorobenzene results in decreased expression of IL10 mRNA] (PMID 34651546)
- sulforaphane inhibits the reaction [Dinitrochlorobenzene results in decreased expression of IL10 protein] (PMID 34651546)
- sulforaphane inhibits the reaction [Trichloroethylene results in increased expression of IL12B mRNA] (PMID 33930529)
- sulforaphane inhibits the reaction [ochratoxin A results in increased expression of IL1B mRNA] (PMID 28710020)
- sulforaphane results in decreased expression of and results in decreased secretion of IL2 protein (PMID 19761891)
- [sulforaphane affects the susceptibility to Oxygen] which affects the expression of IL3RA mRNA (PMID 30529165)
- sulforaphane inhibits the reaction [Dinitrochlorobenzene results in decreased expression of IL4 mRNA] (PMID 34651546)
- sulforaphane inhibits the reaction [Dinitrochlorobenzene results in decreased expression of IL4 protein] (PMID 34651546)
- sulforaphane inhibits the reaction [Cyclosporine results in increased expression of IL6 mRNA] (PMID 23958496)
- sulforaphane inhibits the reaction [ochratoxin A results in increased expression of IL6 mRNA] (PMID 28710020)
- sulforaphane inhibits the reaction [Tacrolimus results in increased expression of IL6 mRNA] (PMID 23958496)
- sulforaphane inhibits the reaction [Streptozocin results in decreased expression of INS1 protein] (PMID 19071154)
- sulforaphane inhibits the reaction [Trichloroethylene results in increased expression of IRAK4 protein] (PMID 33007382)
- [sulforaphane affects the susceptibility to Oxygen] which affects the expression of ISOC2B mRNA (PMID 30529165)
- [NFE2L2 protein affects the susceptibility to sulforaphane] which affects the expression of IZUMO4 mRNA (PMID 30529165)
- sulforaphane inhibits the reaction [Cyclosporine results in increased phosphorylation of JAK2 protein] (PMID 23958496)
- sulforaphane inhibits the reaction [fenamidone results in decreased expression of KCNH3 mRNA] (PMID 27029645)
- KEAP1 protein results in increased susceptibility to sulforaphane (PMID 22558124)
- sulforaphane inhibits the reaction [Carbon Tetrachloride results in increased expression of KEAP1 protein] (PMID 29964319)
- sulforaphane inhibits the reaction [Trichloroethylene results in increased expression of KEAP1 mRNA] (PMID 32073640)
- sulforaphane promotes the reaction [4-(2-pyridylazo)resorcinol inhibits the reaction [Zinc binds to KEAP1 protein]] (PMID 15865434)
- [NFE2L2 protein affects the susceptibility to sulforaphane] which affects the expression of KLRA16 mRNA (PMID 30529165)
- [sulforaphane affects the susceptibility to Oxygen] which affects the expression of KRI1 mRNA (PMID 30529165)
- [sulforaphane affects the susceptibility to Oxygen] which affects the expression of KRR1 mRNA (PMID 30529165)
- [NFE2L2 protein affects the susceptibility to sulforaphane] which affects the expression of KRTAP17-1 mRNA (PMID 30529165)
- NFE2L2 protein affects the reaction [sulforaphane results in increased expression of LAMP2 protein alternative form] (PMID 29950142)
- LEPR protein affects the susceptibility to sulforaphane (PMID 29143802)
- sulforaphane inhibits the reaction [fenamidone results in increased expression of LIMA1 mRNA] (PMID 27029645)
- [sulforaphane affects the susceptibility to Oxygen] which affects the expression of LMF2 mRNA (PMID 30529165)
- [sulforaphane affects the susceptibility to Oxygen] which affects the expression of LRP1 mRNA (PMID 30529165)
- [sulforaphane affects the susceptibility to Oxygen] which affects the expression of LTA4H mRNA (PMID 30529165)
- sulforaphane inhibits the reaction [Methamphetamine results in increased expression of MAP1LC3B protein] (PMID 37567421)
- [sulforaphane affects the susceptibility to Oxygen] which affects the expression of MAP3K6 mRNA (PMID 30529165)
- sulforaphane inhibits the reaction [Oxidopamine results in increased phosphorylation of MAPK1 protein] (PMID 23518299)
- sulforaphane inhibits the reaction [Trichloroethylene results in increased phosphorylation of MAPK1 protein] (PMID 33930529)
- sulforaphane inhibits the reaction [Oxidopamine results in increased phosphorylation of MAPK3 protein] (PMID 23518299)
- sulforaphane inhibits the reaction [Trichloroethylene results in increased phosphorylation of MAPK3 protein] (PMID 33930529)
- [sulforaphane co-treated with Acetaminophen] results in increased phosphorylation of MAPK8 protein (PMID 37598316)
- [sulforaphane affects the susceptibility to Oxygen] which affects the expression of MAPKAPK2 mRNA (PMID 30529165)
- [NFE2L2 protein affects the susceptibility to sulforaphane] which affects the expression of ME3 mRNA (PMID 30529165)
- [NFE2L2 protein affects the susceptibility to sulforaphane] which affects the expression of METAP1D mRNA (PMID 30529165)
- [sulforaphane affects the susceptibility to Oxygen] which affects the expression of MIR142 mRNA (PMID 30529165)
- sulforaphane inhibits the reaction [ochratoxin A results in increased expression of MIR34A mRNA] (PMID 28710020)
- sulforaphane inhibits the reaction [ochratoxin A results in increased expression of MIR382 mRNA] (PMID 28710020)
- [NFE2L2 protein affects the susceptibility to sulforaphane] which affects the expression of MLIP mRNA (PMID 30529165)
- [sulforaphane affects the susceptibility to Oxygen] which affects the expression of MOB4 mRNA (PMID 30529165)
- [sulforaphane affects the susceptibility to Oxygen] which affects the expression of MOSMO mRNA (PMID 30529165)
- [sulforaphane affects the susceptibility to Oxygen] which affects the expression of MRPL13 mRNA (PMID 30529165)
- [sulforaphane affects the susceptibility to Oxygen] which affects the expression of MRPL28 mRNA (PMID 30529165)
- [sulforaphane affects the susceptibility to Oxygen] which affects the expression of MTMR10 mRNA (PMID 30529165)
- [NFE2L2 protein affects the susceptibility to sulforaphane] which affects the expression of MTR mRNA (PMID 30529165)
- NFE2L2 protein affects the reaction [sulforaphane inhibits the reaction [Oxygen results in increased secretion of MUC5AC protein]] (PMID 30529165)
- sulforaphane affects the reaction [NFE2L2 protein affects the secretion of MUC5AC protein] (PMID 30529165)
- sulforaphane inhibits the reaction [Oxygen results in increased secretion of MUC5AC protein] (PMID 30529165)
- sulforaphane inhibits the reaction [ochratoxin A results in increased expression of MYC mRNA] (PMID 28710020)
- sulforaphane inhibits the reaction [Trichloroethylene results in increased expression of MYD88 protein] (PMID 33007382)
- [NFE2L2 protein affects the susceptibility to sulforaphane] which affects the expression of MYLK3 mRNA (PMID 30529165)
- [sulforaphane affects the susceptibility to Oxygen] which affects the expression of MYO1D mRNA (PMID 30529165)
- [NFE2L2 protein affects the susceptibility to sulforaphane] which affects the expression of MYOZ2 mRNA (PMID 30529165)
- [sulforaphane affects the susceptibility to Oxygen] which affects the expression of NAA30 mRNA (PMID 30529165)
- [sulforaphane affects the susceptibility to Oxygen] which affects the expression of NDUFA1 mRNA (PMID 30529165)
- NFE2L2 protein affects the reaction [sulforaphane promotes the reaction [Oxygen results in increased expression of NDUFB8 protein]] (PMID 30529165)
- sulforaphane promotes the reaction [Oxygen results in increased expression of NDUFB8 protein] (PMID 30529165)
- 2-(4-morpholinyl)-8-phenyl-4H-1-benzopyran-4-one inhibits the reaction [sulforaphane results in increased expression of NFE2L2 protein] (PMID 29353218)
- Buthionine Sulfoximine affects the reaction [[NFE2L2 affects the susceptibility to sulforaphane] which affects the susceptibility to Acrolein] (PMID 19303893)
- Buthionine Sulfoximine affects the reaction [[NFE2L2 affects the susceptibility to sulforaphane] which affects the susceptibility to Chlorambucil] (PMID 19303893)
- Buthionine Sulfoximine inhibits the reaction [NFE2L2 protein promotes the reaction [sulforaphane results in decreased susceptibility to Acrolein]] (PMID 20932822)
- Buthionine Sulfoximine inhibits the reaction [NFE2L2 protein promotes the reaction [sulforaphane results in decreased susceptibility to Chlorambucil]] (PMID 20932822)
- Buthionine Sulfoximine inhibits the reaction [NFE2L2 protein promotes the reaction [sulforaphane results in decreased susceptibility to cumene hydroperoxide]] (PMID 20932822)
- NFE2L2 affects the susceptibility to sulforaphane (PMID 19303893)
- [NFE2L2 affects the susceptibility to sulforaphane] which affects the susceptibility to 1,2-naphthoquinone (PMID 19303893)
- [NFE2L2 affects the susceptibility to sulforaphane] which affects the susceptibility to Acrolein (PMID 19303893)
- [NFE2L2 affects the susceptibility to sulforaphane] which affects the susceptibility to benzyl isothiocyanate (PMID 19303893)
- [NFE2L2 affects the susceptibility to sulforaphane] which affects the susceptibility to Cadmium Chloride (PMID 19303893)
- [NFE2L2 affects the susceptibility to sulforaphane] which affects the susceptibility to Carmustine (PMID 19303893)
- [NFE2L2 affects the susceptibility to sulforaphane] which affects the susceptibility to Chlorambucil (PMID 19303893)
- [NFE2L2 affects the susceptibility to sulforaphane] which affects the susceptibility to Cisplatin (PMID 19303893)
- [NFE2L2 affects the susceptibility to sulforaphane] which affects the susceptibility to cumene hydroperoxide (PMID 19303893)
- [NFE2L2 affects the susceptibility to sulforaphane] which affects the susceptibility to Diamide (PMID 19303893)
- [NFE2L2 affects the susceptibility to sulforaphane] which affects the susceptibility to Dinitrochlorobenzene (PMID 19303893)
- [NFE2L2 affects the susceptibility to sulforaphane] which affects the susceptibility to Doxorubicin (PMID 19303893)
- [NFE2L2 affects the susceptibility to sulforaphane] which affects the susceptibility to Ethacrynic Acid (PMID 19303893)
- [NFE2L2 affects the susceptibility to sulforaphane] which affects the susceptibility to Hydrogen Peroxide (PMID 19303893)
- [NFE2L2 affects the susceptibility to sulforaphane] which affects the susceptibility to Mercuric Chloride (PMID 19303893)
- [NFE2L2 affects the susceptibility to sulforaphane] which affects the susceptibility to sodium arsenite (PMID 19303893)
- [NFE2L2 affects the susceptibility to sulforaphane] which affects the susceptibility to Vitamin K 3 (PMID 19303893)
- [NFE2L2 affects the susceptibility to sulforaphane] which affects the susceptibility to zinc chloride (PMID 19303893)
- NFE2L2 gene mutant form inhibits the reaction [sulforaphane results in increased expression of NFE2L2 protein] (PMID 29353218, 29353218)
- NFE2L2 gene mutant form inhibits the reaction [sulforaphane results in increased expression of NQO1 protein] (PMID 29353218)
- NFE2L2 gene mutant form results in decreased susceptibility to sulforaphane (PMID 26454883, 29353218)
- NFE2L2 mutant form inhibits the reaction [sulforaphane results in increased expression of NQO1 protein] (PMID 20600217)
- NFE2L2 protein affects the reaction [Oxygen inhibits the reaction [sulforaphane results in increased expression of SDHB protein]] (PMID 30529165)
- NFE2L2 protein affects the reaction [sulforaphane inhibits the reaction [Oxygen results in increased activity of RELA protein]] (PMID 30529165)
- NFE2L2 protein affects the reaction [sulforaphane promotes the reaction [Oxygen results in increased expression of PLN protein]] (PMID 30529165)
- NFE2L2 protein affects the reaction [sulforaphane promotes the reaction [Oxygen results in increased expression of VDAC1 protein]] (PMID 30529165)
- NFE2L2 protein affects the reaction [sulforaphane results in increased expression of PLN protein] (PMID 30529165)
- NFE2L2 protein affects the reaction [sulforaphane results in increased expression of SDHB protein] (PMID 30529165)
- NFE2L2 protein affects the reaction [sulforaphane results in increased expression of SQSTM1 protein] (PMID 29950142)
- [NFE2L2 protein affects the susceptibility to 1,2-Dimethylhydrazine] which affects the susceptibility to sulforaphane (PMID 26388957)
- NFE2L2 protein affects the susceptibility to sulforaphane (PMID 30096613, 30529165)
- [NFE2L2 protein affects the susceptibility to sulforaphane] affects the reaction [Oxygen deficiency results in increased expression of SERPINE1 protein] (PMID 30096613)
- [NFE2L2 protein affects the susceptibility to sulforaphane] affects the reaction [Oxygen deficiency results in increased expression of VCAM1 protein] (PMID 30096613)
- [NFE2L2 protein affects the susceptibility to sulforaphane] which affects the expression of PLEKHJ1 mRNA (PMID 30529165)
- [NFE2L2 protein affects the susceptibility to sulforaphane] which affects the expression of PRMT8 mRNA (PMID 30529165)
- [NFE2L2 protein affects the susceptibility to sulforaphane] which affects the expression of PTGS2 mRNA (PMID 30529165)
- [NFE2L2 protein affects the susceptibility to sulforaphane] which affects the expression of PTPRG mRNA (PMID 30529165)
- [NFE2L2 protein affects the susceptibility to sulforaphane] which affects the expression of S100G mRNA (PMID 30529165)
- [NFE2L2 protein affects the susceptibility to sulforaphane] which affects the expression of SEC16B mRNA (PMID 30529165)
- [NFE2L2 protein affects the susceptibility to sulforaphane] which affects the expression of TINAG mRNA (PMID 30529165)
- [NFE2L2 protein affects the susceptibility to sulforaphane] which affects the expression of TLE6 mRNA (PMID 30529165)
- [NFE2L2 protein affects the susceptibility to sulforaphane] which affects the expression of TRMT61B mRNA (PMID 30529165)
- [NFE2L2 protein affects the susceptibility to sulforaphane] which affects the expression of TUBB1 mRNA (PMID 30529165)
- [NFE2L2 protein affects the susceptibility to sulforaphane] which affects the expression of USP2 mRNA (PMID 30529165)
- [NFE2L2 protein affects the susceptibility to sulforaphane] which affects the susceptibility to Oxygen deficiency (PMID 30096613)
- NFE2L2 protein promotes the reaction [sulforaphane results in decreased susceptibility to 1,2-naphthoquinone] (PMID 20932822)
- NFE2L2 protein promotes the reaction [sulforaphane results in decreased susceptibility to 4-nitrobenzaldehyde] (PMID 20932822)
- NFE2L2 protein promotes the reaction [sulforaphane results in decreased susceptibility to Acrolein] (PMID 20932822)
- NFE2L2 protein promotes the reaction [sulforaphane results in decreased susceptibility to allyl isothiocyanate] (PMID 20932822)
- NFE2L2 protein promotes the reaction [sulforaphane results in decreased susceptibility to benzyl isothiocyanate] (PMID 20932822)
- NFE2L2 protein promotes the reaction [sulforaphane results in decreased susceptibility to Cadmium Chloride] (PMID 20932822)
- NFE2L2 protein promotes the reaction [sulforaphane results in decreased susceptibility to Chlorambucil] (PMID 20932822)
- NFE2L2 protein promotes the reaction [sulforaphane results in decreased susceptibility to chromous chloride] (PMID 20932822)
- NFE2L2 protein promotes the reaction [sulforaphane results in decreased susceptibility to cumene hydroperoxide] (PMID 20932822)
- NFE2L2 protein promotes the reaction [sulforaphane results in decreased susceptibility to Ethacrynic Acid] (PMID 20932822)
- NFE2L2 protein promotes the reaction [sulforaphane results in decreased susceptibility to sodium arsenite] (PMID 20932822)
- NFE2L2 protein promotes the reaction [sulforaphane results in decreased susceptibility to Vitamin K 3] (PMID 20932822)
- NFE2L2 protein promotes the reaction [sulforaphane results in increased expression of NQO1 mRNA] (PMID 20932822)
- NFE2L2 protein results in decreased susceptibility to sulforaphane (PMID 20932822)
- NFE2L2 protein results in increased susceptibility to sulforaphane (PMID 20600217)
- NFE2L2 results in increased susceptibility to sulforaphane (PMID 21382770)
- Nitroprusside inhibits the reaction [sulforaphane results in increased expression of NFE2L2 protein] (PMID 29353218)
- [Streptozocin co-treated with sulforaphane] results in increased expression of NFE2L2 (PMID 22023613)
- sulforaphane affects the reaction [NFE2L2 affects the abundance of Glutathione] (PMID 19303893)
- [sulforaphane co-treated with Dibutyl Phthalate] results in increased expression of NFE2L2 protein (PMID 28295950)
- sulforaphane inhibits the reaction [Busulfan results in decreased expression of NFE2L2 protein] (PMID 32416107)
- sulforaphane inhibits the reaction [Cadmium results in increased expression of NFE2L2 mRNA] (PMID 30717178)
- sulforaphane inhibits the reaction [Cadmium results in increased expression of NFE2L2 protein] (PMID 30717178)
- sulforaphane inhibits the reaction [Carbon Tetrachloride results in decreased expression of NFE2L2 protein] (PMID 29964319)
- sulforaphane inhibits the reaction [Dinitrochlorobenzene results in decreased expression of NFE2L2 mRNA] (PMID 34651546)
- sulforaphane inhibits the reaction [Oxygen affects the localization of NFE2L2 protein] (PMID 30529165)
- sulforaphane inhibits the reaction [Oxygen deficiency results in decreased expression of NFE2L2 protein] (PMID 30096613)
- sulforaphane inhibits the reaction [[Streptozocin co-treated with Dietary Fats] results in decreased expression of NFE2L2 mRNA] (PMID 24707343)
- sulforaphane inhibits the reaction [[Streptozocin co-treated with Dietary Fats] results in decreased expression of NFE2L2 protein] (PMID 24707343)
- sulforaphane inhibits the reaction [Streptozocin results in decreased expression of and results in decreased phosphorylation of NFE2L2 protein] (PMID 24967692)
- sulforaphane inhibits the reaction [Streptozocin results in decreased expression of NFE2L2 mRNA] (PMID 24967692)
- sulforaphane inhibits the reaction [Trichloroethylene results in decreased expression of NFE2L2 mRNA] (PMID 32073640)
- sulforaphane inhibits the reaction [Trichloroethylene results in decreased expression of NFE2L2 protein] (PMID 32073640, 33007382)
- sulforaphane promotes the reaction [Cadmium results in increased expression of NFE2L2 mRNA] (PMID 30029485)
- sulforaphane promotes the reaction [Cadmium results in increased expression of NFE2L2 protein] (PMID 30029485)
- sulforaphane promotes the reaction [Methamphetamine results in increased expression of NFE2L2 protein] (PMID 37567421)
- sulforaphane results in increased expression of and affects the localization of NFE2L2 protein (PMID 30672058)
- sulforaphane results in increased expression of and results in increased phosphorylation of NFE2L2 protein (PMID 24967692)
- sulforaphane inhibits the reaction [Dinitrochlorobenzene results in increased expression of NFKB1 mRNA] (PMID 34651546)
- sulforaphane inhibits the reaction [Lipopolysaccharides promotes the reaction [NFKB1 protein binds to RELA protein]] (PMID 16890772)
- sulforaphane inhibits the reaction [Cyclosporine results in increased phosphorylation of NFKBIA protein] (PMID 23958496)
- sulforaphane inhibits the reaction [Lipopolysaccharides results in increased activity of NOS2 protein] (PMID 18838692)
- sulforaphane inhibits the reaction [Trichloroethylene results in increased expression of NOS2 protein] (PMID 32073640)
- 2-(4-morpholinyl)-8-phenyl-4H-1-benzopyran-4-one inhibits the reaction [sulforaphane results in increased expression of NQO1 protein] (PMID 29353218)
- Nitroprusside inhibits the reaction [sulforaphane results in increased expression of NQO1 protein] (PMID 29353218)
- [Streptozocin co-treated with sulforaphane] results in increased expression of NQO1 (PMID 22023613)
- [sulforaphane co-treated with Acetaminophen] results in increased expression of NQO1 mRNA (PMID 37598316)
- [sulforaphane co-treated with Dibutyl Phthalate] results in increased expression of NQO1 protein (PMID 28295950)
- sulforaphane inhibits the reaction [Cadmium results in increased expression of NQO1 protein] (PMID 30717178)
- sulforaphane inhibits the reaction [Carbon Tetrachloride results in decreased expression of NQO1 protein] (PMID 29964319)
- sulforaphane inhibits the reaction [fenamidone results in increased expression of NQO1 mRNA] (PMID 27029645)
- sulforaphane inhibits the reaction [Oxygen deficiency results in decreased expression of NQO1 mRNA] (PMID 30096613)
- sulforaphane inhibits the reaction [Oxygen deficiency results in decreased expression of NQO1 protein] (PMID 30096613)
- sulforaphane inhibits the reaction [Streptozocin results in decreased expression of NQO1 mRNA] (PMID 24967692)
- sulforaphane inhibits the reaction [Streptozocin results in decreased expression of NQO1 protein] (PMID 24967692)
- sulforaphane promotes the reaction [Cadmium results in increased expression of NQO1 mRNA] (PMID 30029485)
- sulforaphane results in increased expression of and results in increased activity of NQO1 protein (PMID 26623679, 27777014)
- Vanadium inhibits the reaction [sulforaphane affects the localization of NQO1 protein] (PMID 19367690)
- Vanadium inhibits the reaction [sulforaphane results in increased activity of NQO1 protein] (PMID 19367690)
- Vanadium inhibits the reaction [sulforaphane results in increased expression of NQO1 mRNA] (PMID 19367690)
- Vanadium inhibits the reaction [sulforaphane results in increased expression of NQO1 protein] (PMID 19367690)
- [sulforaphane affects the susceptibility to Oxygen] which affects the expression of NRP mRNA (PMID 30529165)
- [sulforaphane affects the susceptibility to Oxygen] which affects the expression of NUMBL mRNA (PMID 30529165)
- [sulforaphane affects the susceptibility to Oxygen] which affects the expression of NUP160 mRNA (PMID 30529165)
- [sulforaphane affects the susceptibility to Oxygen] which affects the expression of PANK4 mRNA (PMID 30529165)
- sulforaphane inhibits the reaction [cyanoginosin LR results in increased cleavage of PARP1 protein] (PMID 21684301)
- [sulforaphane affects the susceptibility to Oxygen] which affects the expression of PARP2 mRNA (PMID 30529165)
- [sulforaphane affects the susceptibility to Oxygen] which affects the expression of PCNP mRNA (PMID 30529165)
- [sulforaphane affects the susceptibility to Oxygen] which affects the expression of PGP mRNA (PMID 30529165)
- [sulforaphane affects the susceptibility to Oxygen] which affects the expression of PI4KB mRNA (PMID 30529165)
- [sulforaphane affects the susceptibility to Oxygen] which affects the expression of PIK3C2A mRNA (PMID 30529165)
- sulforaphane promotes the reaction [Oxygen results in increased expression of PLN protein] (PMID 30529165)
- [sulforaphane affects the susceptibility to Oxygen] which affects the expression of PMEPA1 mRNA (PMID 30529165)
- sulforaphane inhibits the reaction [bisphenol A results in increased expression of PPARG mRNA] (PMID 36670177)
- [sulforaphane affects the susceptibility to Oxygen] which affects the expression of PRDM4 mRNA (PMID 30529165)
- [sulforaphane affects the susceptibility to Oxygen] which affects the expression of PRPS2 mRNA (PMID 30529165)
- [sulforaphane affects the susceptibility to Oxygen] which affects the expression of PSMC3IP mRNA (PMID 30529165)
- [sulforaphane affects the susceptibility to Oxygen] which affects the expression of PSMD3 mRNA (PMID 30529165)
- [sulforaphane co-treated with dibenzoylmethane] results in increased expression of PTGR1 mRNA (PMID 17942926)
- sulforaphane inhibits the reaction [lipopolysaccharide, E coli O55-B5 results in increased expression of PTGS2 protein] (PMID 24337631)
- [sulforaphane affects the susceptibility to Oxygen] which affects the expression of PTOV1 mRNA (PMID 30529165)
- [sulforaphane affects the susceptibility to Oxygen] which affects the expression of PTPA mRNA (PMID 30529165)
- [sulforaphane affects the susceptibility to Oxygen] which affects the expression of PUS7 mRNA (PMID 30529165)
- [sulforaphane affects the susceptibility to Oxygen] which affects the expression of PYGB mRNA (PMID 30529165)
- [sulforaphane affects the susceptibility to Oxygen] which affects the expression of RAB2B mRNA (PMID 30529165)
- [sulforaphane affects the susceptibility to Oxygen] which affects the expression of RAB3D mRNA (PMID 30529165)
- [sulforaphane affects the susceptibility to Oxygen] which affects the expression of RAE1 mRNA (PMID 30529165)
- [sulforaphane affects the susceptibility to Oxygen] which affects the expression of RBBP9 mRNA (PMID 30529165)
- sulforaphane inhibits the reaction [Oxygen results in increased activity of RELA protein] (PMID 30529165)
- sulforaphane inhibits the reaction [Trichloroethylene results in increased expression of and results in increased phosphorylation of RELA protein] (PMID 32073640)
- sulforaphane inhibits the reaction [Trichloroethylene results in increased expression of RELA protein modified form] (PMID 33007382)
- [sulforaphane affects the susceptibility to Oxygen] which affects the expression of REM1 mRNA (PMID 30529165)
- [sulforaphane affects the susceptibility to Oxygen] which affects the expression of REV1 mRNA (PMID 30529165)
- [sulforaphane affects the susceptibility to Oxygen] which affects the expression of RHO mRNA (PMID 30529165)
- [sulforaphane affects the susceptibility to Oxygen] which affects the expression of RNF103 mRNA (PMID 30529165)
- [sulforaphane affects the susceptibility to Oxygen] which affects the expression of S1PR1 mRNA (PMID 30529165)
- [sulforaphane affects the susceptibility to Oxygen] which affects the expression of SDE2 mRNA (PMID 30529165)
- Oxygen inhibits the reaction [sulforaphane results in increased expression of SDHB protein] (PMID 30529165)
- [sulforaphane affects the susceptibility to Oxygen] which affects the expression of SEMA3F mRNA (PMID 30529165)
- sulforaphane inhibits the reaction [Oxygen deficiency results in increased expression of SERPINE1 protein] (PMID 30096613)
- sulforaphane inhibits the reaction [Streptozocin results in increased expression of SERPINE1 protein] (PMID 24967692)
- [sulforaphane affects the susceptibility to Oxygen] which affects the expression of SESTD1 mRNA (PMID 30529165)
- [sulforaphane affects the susceptibility to Oxygen] which affects the expression of SF3B5 mRNA (PMID 30529165)
- [sulforaphane affects the susceptibility to Oxygen] which affects the expression of SKIV2L2 mRNA (PMID 30529165)
- [sulforaphane affects the susceptibility to Oxygen] which affects the expression of SLC25A51 mRNA (PMID 30529165)
- [sulforaphane affects the susceptibility to Oxygen] which affects the expression of SLC27A4 mRNA (PMID 30529165)
